Left side:
- hexadecasphinganine [hexadecasphinganine(1+)]: CHEBI:71009; formula C16H36NO2, charge 1; SMILES CCCCCCCCCCCCC[C@@H](O)[C@@H]([NH3+])CO
- hexadecanoyl-CoA [palmitoyl-CoA(4−)]: CHEBI:57379; formula C37H62N7O17P3S, charge -4; SMILES CCCCCCCCCCCCCCCC(=O)SCCNC(=O)CCNC(=O)[C@H](O)C(C)(C)COP(=O)([O-])OP(=O)([O-])OC[C@H]1O[C@@H](n2cnc3c(N)ncnc32)[C@H](O)[C@@H]1OP(=O)([O-])[O-]
Right side:
- N-hexadecanoylhexadecasphinganine [N-palmitoylhexadecasphinganine]: CHEBI:82810; formula C32H65NO3, charge 0; SMILES CCCCCCCCCCCCCCCC(=O)N[C@@H](CO)[C@H](O)CCCCCCCCCCCCC
- CoA [coenzyme A(4−)]: CHEBI:57287; formula C21H32N7O16P3S, charge -4; SMILES CC(C)(COP(=O)([O-])OP(=O)([O-])OC[C@H]1O[C@@H](n2cnc3c(N)ncnc32)[C@H](O)[C@@H]1OP(=O)([O-])[O-])[C@@H](O)C(=O)NCCC(=O)NCCS
- H(+) [hydron]: CHEBI:15378; formula H, charge 1; SMILES [H+]
Reaction SMILES (left to right): CCCCCCCCCCCCC[C@@H](O)[C@@H]([NH3+])CO.CCCCCCCCCCCCCCCC(=O)SCCNC(=O)CCNC(=O)[C@H](O)C(C)(C)COP(=O)([O-])OP(=O)([O-])OC[C@H]1O[C@@H](N2C=NC3=C2N=CN=C3N)[C@H](O)[C@@H]1OP(=O)([O-])[O-]>>CCCCCCCCCCCCCCCC(=O)N[C@@H](CO)[C@H](O)CCCCCCCCCCCCC.CC(C)(COP(=O)([O-])OP(=O)([O-])OC[C@H]1O[C@@H](N2C=NC3=C2N=CN=C3N)[C@H](O)[C@@H]1OP(=O)([O-])[O-])[C@@H](O)C(=O)NCCC(=O)NCCS.[H+]
Status: approved, chemically balanced.

Enzymes curated in Swiss-Prot (4 proteins, 2 organisms):
- Homo sapiens (Human): CERS6, Ceramide synthase 6 (Q6ZMG9; physiological direction left-to-right; experimental; PMID:23530041); CERS5, Ceramide synthase 5 (Q8N5B7; physiological direction left-to-right; experimental; PMID:23530041)
- Mus musculus (Mouse): Cers6, Ceramide synthase 6 (Q8C172; physiological direction left-to-right; by similarity); Cers5, Ceramide synthase 5 (Q9D6K9; physiological direction left-to-right; by similarity)

Literature: PMID:23530041

These participants make up RHEA:43040: hexadecasphinganine + hexadecanoyl-CoA = N-hexadecanoylhexadecasphinganine + CoA + H(+)
Specific form of: hexadecasphinganine + a fatty acyl-CoA = N-acylhexadecasphinganine + CoA + H(+) (RHEA:44692); a sphingoid base + hexadecanoyl-CoA = an N-hexadecanoyl-sphingoid base + CoA + H(+) (RHEA:61472)
